2-hydroxy-6-(2-carboxyphenyl)-6-oxo-2,4-hexadienoate (cpd21872) in ModelSEED biochemistry

formula C13H8O6, charge -2, mass 262.0; SMILES O=C([O-])/C(O)=C\C=C\C(=O)c1ccccc1C(=O)[O-]; InChIKey LROHOEZLJWAKQY-ACIWFXKJSA-L

Synonyms: 2-hydroxy-6-(2-carboxyphenyl)-6-oxo-2,4-hexadienoic acid

MetaCyc 2-HYDROXY-6-2-CARBOXYPHENYL-6-OXO-24-

Formed in:
- O2 + 2,3-Dihydroxy-2'-carboxybiphenyl => H+ + 2-hydroxy-6-(2-carboxyphenyl)-6-oxo-2,4-hexadienoate (rxn23794)
Consumed in:
- H2O + 2-hydroxy-6-(2-carboxyphenyl)-6-oxo-2,4-hexadienoate => H+ + Oxopent-4-enoate + Phthalate (rxn23795)